Organism: Aspergillus terreus NIH2624
Core enzymes: PKS-NRPS

Genes, in cluster order
- pytC (ATEG_00912; EAU39558.1; 324 aa, +): methyltransferase PytC
- pytE (ATEG_00912; EAU39558.1; 263 aa, +): short-chain dehydrogenase/reductase PytE
- pytA (ATEG_00913; EAU39559.1; 3859 aa, -): polyketide synthase-nonribosomal peptide synthetase PytA
- pytB1 (ATEG_00914; EAU39560.1; 297 aa, -): alpha/beta hydrolase PytB1
- pytB2 (ATEG_00914; EAU39560.1; 528 aa, -): FAD-linked oxidoreductase PytB2
- pytF (ATEG_00915; EAU39561.1; 421 aa, -): major facilitator superfamily transporter PytF
- pytD (ATEG_00916; EAU39562.1; 488 aa, +): cytochrome P450 monooxygenase PytD
- pytH (ATEG_00917; EAU39563.1; 423 aa, -): aspartic protease PytH
- pytI (312 aa, +): thioesterase PytI
- pytG (ATEG_00918; EAU39564.1; 425 aa, +): FAD-dependent monooxygenase PytG
- pytR (ATEG_00919; EAU39565.1; 858 aa, -): transcription factor PytR

References: PMID 32077283, doi:10.1021/acs.jnatprod.9b01140

The cluster makes pyranterrone H (FunBGCs FBGC00298).